Text mining of the figure suggests these Homo sapiens genes: KCNE3, LPA, MAG, LPP, KCNQ1, PLD2, PLD1, PC, KLHL14, KCNB1
Text mining of the figure suggests these Mus musculus genes: Kcne3, Mag, Lpp, Kcnq1, Pld2, Pld1, pc, Klhl14, Kcnb1

Caption: LPA metabolism, KLHL and KCNE3 as novel EMT controller genes. Schematic pathway representation of controller genes involved in the induction (blue) and in the inhibition (red) of EMT in AEC cell model. Moreover, biosynthetic (blue arrows) and degradative (red arrows) LPA pathways are showed. KLHL14 is hypothetically represented in a complex with Nfr2, as its homologous protein KLHL19. LPC, lysophosphatidilcoline; LPA, lysophosphatidic acid; iLPA, intracellular LPA; ATX, autotaxin; LPAR, LPA receptor; LPP, lipid phosphate phosphatases; PDL, phospholipase D; PLA2, phospholipase A2; PC, phosphatidylcholine; PA, phosphatidic acid; MAG, monoacylglycerol; DAG, diacylglycerol; KLHL14, kelch-like protein 14; Nrf2, nuclear factor erythroid 2-related factor 2; GST, Glutathione S-transferase; NQO1, NAD(P)H:quinone oxidoreductase. See the text for more details.
Paper: Transcriptomic and computational analysis identified LPA metabolism, KLHL14 and KCNE3 as novel regulators of Epithelial-Mesenchymal Transition. V. Di Lollo, et al. Sci Rep. 2020;10:4180. PMC7060278, F7
Pathway figure: LPA metabolism, KLHL and KCNE3 as novel EMT controller genes
